EC 3.4.11.22: aminopeptidase I (BRENDA) (part 3 of 3)
Reaction: Release of an N-terminal amino acid, preferably a neutral or hydrophobic one, from a polypeptide. Aminoacyl-arylamides are poor substrates

Adamis, P.; Mannarino, S.; Riger, C.; Duarte, G.; Cruz, A.; Pereira, M.; Eleutherio, E.; Biometals 22, 243-249 (2009) Lap4, a vacuolar aminopeptidase I, is involved in cadmium-glutathione metabolism
Organisms: Saccharomyces cerevisiae, Saccharomyces cerevisiae BY4741
Function: malfunction (Saccharomyces cerevisiae cells deficient in Lap4 absorb almost 3fold as much cadmium as the wild type strain) [Saccharomyces cerevisiae]; physiological function (Lap4 is involved in glutathione degradation, under cadmium stress, Lap4 and gamma-glutamyl transferase work together to assure an efficient glutathione turnover stored in the vacuole) [Saccharomyces cerevisiae]
Localisation: vacuole [Saccharomyces cerevisiae]
Names used: LAP4 [Saccharomyces cerevisiae]; vacuolar aminopeptidase I [Saccharomyces cerevisiae]

Evnouchidou, I.; Papakyriakou, A.; Stratikos, E. A new role for Zn(II) aminopeptidases: antigenic peptide generation and destruction (2009), Curr. Pharm. Des., 15, 3656-3670.
Organisms: Mus musculus
Substrates and products: L-Leu-7-amido-4-methylcoumarin + H2O -> L-Leu + 7-amino-4-methylcoumarin (efficient cleavage); L-Met-7-amido-4-methylcoumarin + H2O -> L-Met + 7-amino-4-methylcoumarin (slower cleavage compared to L-Leu-7-amido-4-methylcoumarin); ERAP1 does not degrade other substrates of the X-7-amido-4-methylcoumarin form except L-Leu-7-amido-4-methylcoumarin and L-Met-7-amido-4-methylcoumarin; ERAP1 trims peptides with length of 10-14 residues very efficiently down to 8-9 residues long while further trimming is practically absent
Inhibitors (-): 1,10-phenanthroline; actinonin; amastatin (potent inhibitor); arphamenine A; Arphamenine B; bestatin (very poor inhibitor); captopril; leucinethiol; leuhistin; matlystatin A; probestin; puromycin; RB 101(S)
Function: physiological function (intracellular ERAP1 induces angiogenesis through endothelial integrin activation, while the secreted form of the enzyme suppresses angiogenesis through angiotensin II inactivation. ERAP1 participates in the innate immune response by increasing the production of cytokine receptors. ERAP1 is associated with the MHC class I antigen processing and presentation pathway)
Localisation: endoplasmic reticulum; microsome
Source tissue: liver; lung; spleen; thymus
Names used: A-LAP; adipocyte-derived leucine amino-peptidase; aminopeptidase regulator of TNFR1 shedding; ARTS-1; endoplasmic resticulum aminopeptidase associated with antigen processing; ER aminopeptidase 1; ERAAP; ERAP1; PILS-AP; puromycin-insensitive leucyl-specific aminopeptidase

Johnson, M.P.; Roten, L.T.; Dyer, T.D.; East, C.E.; Forsmo, S.; Blangero, J.; Brennecke, S.P.; Austgulen, R.; Moses, E.K. The ERAP2 gene is associated with preeclampsia in Australian and Norwegian populations (2009), Hum. Genet., 126, 655-666.
Organisms: Homo sapiens
Application: medicine the ERAP1 gene shows borderline association with preeclampsia in Australian and Norwegian populations
Names used: endoplasmic reticulum aminopeptidase 1; ERAP1

Goto, Y.; Ogawa, K.; Hattori, A.; Tsujimoto, M. Secretion of endoplasmic reticulum aminopeptidase 1 is involved in the activation of macrophages induced by lipopolysaccharide and interferon-gamma (2011), J. Biol. Chem., 286, 21906-21914.
Organisms: Mus musculus
Substrates and products: L-leucine-4-methylcoumaryl-7-amide + H2O -> L-leucine + 7-amino-4-methylcoumarin
Inhibitors (-): amastatin
Function: physiological function (secreted from RAW-264.7 cells after costimulation with lipopolysaccharide and interferon-gamma)
Localisation: endoplasmic reticulum
Source tissue: RAW-264.7 cell
Post-translational modification: glycoprotein
Variants: E354Q (inactive, Zn2+ binding site disrupted); Q181E (different substrate specificity, cleaves basic amino acid residues preferentially)
Subunits: x * 105000, also a 114000 form of the glycoprotein, SDS-PAGE,
Molecular weight: 105000 Da (x * 105000, also a 114000 form of the glycoprotein, SDS-PAGE,)
Cloning: expressed in Sf9 insect cells
Purification: from culture medium, hydroxyapatite chromatography, immobilized metal ion affinity chromatography (Co2+)
Names used: endoplasmic reticulum aminopeptidase 1; ERAP1

Kim, S.; Lee, S.; Shin, J.; Kim, Y.; Evnouchidou, I.; Kim, D.; Kim, Y.K.; Kim, Y.E.; Ahn, J.H.; Riddell, S.R.; Stratikos, E.; Kim, V.N.; Ahn, K. Human cytomegalovirus microRNA miR-US4-1 inhibits CD8(+) T cell responses by targeting the aminopeptidase ERAP1 (2011), Nat. Immunol., 12, 984-991.
Organisms: Homo sapiens
Function: physiological function (precursors of MHC class Ipresented peptides are trimmed to mature epitopes)
Expression: down-regulated (human cytomegalovirus downregulates expression during viral infection)
Source tissue: HEK-293T cell; T-cell (CD8+)
Cloning: His-tagged protein expressed in insect cells
Purification: immobilized metal ion affinity chromatography (Ni2+)
Names used: aminopeptidase ERAP1

Kochan, G.; Krojer, T.; Harvey, D.; Fischer, R.; Chen, L.; Vollmar, M.; von Delft, F.; Kavanagh, K.L.; Brown, M.A.; Bowness, P.; Wordsworth, P.; Kessler, B.M.; Oppermann, U. Crystal structures of the endoplasmic reticulum aminopeptidase-1 (ERAP1) reveal the molecular basis for N-terminal peptide trimming (2011), Proc. Natl. Acad. Sci. USA, 108, 7745-7750.
Organisms: Homo sapiens
Substrates and products: QITANRELIQQEL + H2O -> ? + TANRELIQQEL (product: intermediate product TANRELIQQEL is further processed)
Metals and ions: Zn2+
Variants: K528R (less efficient in peptide processing suggesting a defect in the catalytic process, also a naturally occuring mutation associated with reduced ankylosing spondylitis risk)
Crystal structure: sitting drop vapor diffusion method
Cloning: His-tagged protein expressed in insect cells
Purification: from culture medium, immobilized metal ion affinity chromatography (Ni2+), gel filtration
Names used: endoplasmic reticulum aminopeptidase 1; ERAP1

Chen, L.; Fischer, R.; Peng, Y.; Reeves, E.; McHugh, K.; Ternette, N.; Hanke, T.; Dong, T.; Elliott, T.; Shastri, N.; Kollnberger, S.; James, E.; Kessler, B.; Bowness, P. Critical role of endoplasmic reticulum aminopeptidase 1 in determining the length and sequence of peptides bound and presented by HLA-B27 (2014), Arthritis Rheum., 66, 284-294.
Organisms: Homo sapiens
Protein: ERAP1 (Q9NZ08)
Function: physiological function (in both HeLa-B27 and C1R-B27 cells, the proportion of 9-mer HLA-B27-bound peptides is decreased by isoform ERAP1 silencing, whereas the percentages of longer peptides, 11-13 mer, are increased. Following ERAP1 silencing, C-terminally extended peptides are readily identified. These are better able to bind to HLAB27 than N-terminally extended peptides lacking an arginine at position 2. In both HeLa-B27 cells and mouse fibroblasts expressing HLA-B27, the absence of ERAP1 reduces peptide recognition by HLA-B27-restricted immunodominant viral HLAB27 epitope KK10-specific cytotoxic T-lymphocytes. Presence of an ankylosing spondylitis-protective variant of ERAP1, K528R, as compared to wild-type ERAP1, reduces the peptide recognition by KK10 cytotoxic T lymphocytes following transfection with extended KK10 minigenes)
Localisation: endoplasmic reticulum
Source tissue: C1R-B27 cell; HeLa cell
Application: medicine (in both HeLa-B27 and C1R-B27 cells, the proportion of 9-mer HLA-B27-bound peptides is decreased by isoform ERAP1 silencing, whereas the percentages of longer peptides, 11-13 mer, are increased. Following ERAP1 silencing, C-terminally extended peptides are readily identified. These are better able to bind to HLAB27 than N-terminally extended peptides lacking an arginine at position 2. In both HeLa-B27 cells and mouse fibroblasts expressing HLA-B27, the absence of ERAP1 reduces peptide recognition by HLA-B27-restricted immunodominant viral HLAB27 epitope KK10-specific cytotoxic T-lymphocytes. Presence of an ankylosing spondylitis-protective variant of ERAP1, K528R, as compared to wild-type ERAP1, reduces the peptide recognition by KK10 cytotoxic T lymphocytes following transfection with extended KK10 minigenes)
Names used: endoplasmic reticulum aminopeptidase 1; ERAP1

Goto, Y.; Ogawa, K.; Nakamura, T.J.; Hattori, A.; Tsujimoto, M. Substrate-dependent nitric oxide synthesis by secreted endoplasmic reticulum aminopeptidase 1 in macrophages (2015), J. Biochem., 157, 439-449.
Organisms: Mus musculus
Protein: Erap1 (Q9EQH2)
Function: physiological function (in the presence of aminopeptidase inhibitor amastatin, nitric oxide synthesis in activated RAW264.7 cells is significantly decreased. Subsequently, significant reduction of nitric oxide synthesis is observed in aminopeptidase ERAP1 knockdown cells compared with wild-type cells. This reduction is rescued by exogenously added ERAP1. When peritoneal macrophages prepared from ERAP1 knockout mouse are employed, reduction of nitric oxide synthesis in knockout mouse macrophages is also attributable to ERAP1. In the presence of amastatin, further reduction is observed in knockout mouse-derived macrophages)
Subunits: x * 105000, SDS-PAGE
Molecular weight: 105000 Da (x * 105000, SDS-PAGE)
Cloning: expression in RAW264.7 cell
Names used: ERAP1

Aldhamen, Y.; Pepelyayeva, Y.; Rastall, D.; Seregin, S.; Zervoudi, E.; Koumantou, D.; Aylsworth, C.; Quiroga, D.; Godbehere, S.; Georgiadis, D.; Stratikos, E.; Amalfitano, A. Autoimmune disease-associated variants of extracellular endoplasmic reticulum aminopeptidase 1 induce altered innate immune responses by human immune cells (2015), J. Innate Immun., 7, 275-289.
Organisms: Homo sapiens
Protein: ERAP1 (Q9NZ08)
Function: physiological function (exposure of human peripheral blood mononuclear cells to isoform ERAP1 polymorphic variant proteins as well as ERAP1 overexpression increases inflammatory cytokine and chemokine production, and enhances immune cell activation. ERAP1 is able to activate innate immunity via multiple pathways, including the NOD-like receptor NLRP3 inflammasome. These responses vary if autoimmune disease-associated variants of ERAP1 are examined in the assay systems. Blocking ERAP1 cellular internalization augments IL-1beta production)
Application: medicine (exposure of human peripheral blood mononuclear cells to isoform ERAP1 polymorphic variant proteins as well as ERAP1 overexpression increases inflammatory cytokine and chemokine production, and enhances immune cell activation. ERAP1 is able to activate innate immunity via multiple pathways, including the NOD-like receptor NLRP3 inflammasome. These responses vary if autoimmune disease-associated variants of ERAP1 are examined in the assay systems. Blocking ERAP1 cellular internalization augments IL-1beta production)

Aldhamen, Y.A.; Seregin, S.S.; Rastall, D.P.; Aylsworth, C.F.; Pepelyayeva, Y.; Busuito, C.J.; Godbehere-Roosa, S.; Kim, S.; Amalfitano, A. Endoplasmic reticulum aminopeptidase-1 functions regulate key aspects of the innate immune response (2013), PLoS ONE, 8, e69539.
Organisms: Mus musculus
Protein: Erap1 (Q9EQH2)
Function: physiological function (mice lacking isoform ERAP1 exhibit exaggerated innate immune responses early during pathogen recognition, as characterized by increased activation of splenic and hepatic natural killer and natural killer T-cells and enhanced production of proinflammatory cytokines such as IL12 and MCP1. ERAP1 is playing a critical role in natural killer cell development and function. ERAP1-KO mice show higher frequencies of terminally matured natural killer cells, as well as higher frequencies of licensed natural killer cells expressing the Ly49C and Ly49I receptors which positively correlates with an enhanced natural killer cell activation and IFNc production by ERAP1-KO mice challenged with pro-inflammatory stimuli. During pathogen recognition, ERAP1 regulates IL12 production by CD11c+ dendritic cells specifically)

Giastas, P.; Neu, M.; Rowland, P.; Stratikos, E. High-resolution crystal structure of endoplasmic reticulum aminopeptidase 1 with bound phosphinic transition-state analogue inhibitor (2019), ACS Med. Chem. Lett., 10, 708-713 .
Organisms: Homo sapiens
Protein: ERAP1 (Q9NZ08) (isoform ERAP1)
Inhibitors (-): Nalpha-(2-[[(1-amino-3-phenylpropyl)(hydroxy)phosphoryl]methyl]pent-4-ynoyl)-D-phenylalaninamide (potent phosphinic pseudopeptide inhibitor)
Crystal structure: to 1.6 A resolution, structure of the closed-conformation of ERAP1 with inhibitor Nalpha-(2-[[(1-amino-3-phenylpropyl)(hydroxy)phosphoryl]methyl]pent-4-ynoyl)-D-phenylalaninamide bound in its active site. Inhibitor Nalpha-(2-[[(1-amino-3-phenylpropyl)(hydroxy)phosphoryl]methyl]pent-4-ynoyl)-D-phenylalaninamide is coordinated to the zinc ion via its phosphinic group with a geometry that imitates a transition state analogue

Xu, S.; Liu, H.W.; Hu, X.X.; Huan, S.Y.; Zhang, J.; Liu, Y.C.; Yuan, L.; Qu, F.L.; Zhang, X.B.; Tan, W. Visualization of endoplasmic reticulum aminopeptidase 1 under different redox conditions with a two-photon fluorescent probe (2017), Anal. Chem., 89, 7641-7648 .
Organisms: Homo sapiens
Protein: ERAP1 (Q9NZ08)
Substrates and products: 2-(2-[(4-methylbenzene-1-sulfonyl)amino]ethyl)-1,3-dioxo-2,3-dihydro-1H-benzo[de]isoquinolin-6-yl 2-[(leucylamino)methyl]piperidine-1-carboxylate + H2O -> N-[2-(6-hydroxy-1,3-dioxo-6,6a-dihydro-1H-benzo[de]isoquinolin-2(3H)-yl)ethyl]-4-methylbenzene-1-sulfonamide + hexahydroimidazo[1,5-a]pyridin-3(2H)-one + 2-amino-4-methylpentanoic acid (two-photon fluorescent probe SNCL, can be applied for monitoring of the activity in living cells and tissues)
Activators (+): interferon gamma (treating HeLa cells with interferon-gamma increases the amount of ERAP1)
Localisation: endoplasmic reticulum (the content of ERAP1 is dependent on the redox state of the endoplasmic reticulum)
Source tissue: HeLa cell
Application: analysis (two-photon fluorescent probe SNCL exhibits high sensitivity toward ERAP1, with about a 95-fold fluorescence enhancement at 550 nm. SNCL can be applied for monitoring ERAP1 in tumor tissue with an imaging depth of 50-120 microm); medicine (two-photon fluorescent probe SNCL exhibits high sensitivity toward ERAP1, with about a 95-fold fluorescence enhancement at 550 nm. SNCL can be applied for monitoring ERAP1 in tumor tissue with an imaging depth of 50-120 microm)

Aoki, K.; Furuya, A.; Matsumoto, K.; Tsujimoto, M. The gene expression of two endoplasmic reticulum aminopeptidase 1 isoforms is regulated by distinct posttranscriptional mechanisms (2018), Biochem. Biophys. Res. Commun., 503, 3180-3185 .
Organisms: Homo sapiens
Protein: ERAP1 (Q9NZ08) (ERAP1 protein has two isoforms produced by alternative splicing of the 3' terminal exon)
Function: physiological function (ERAP1 protein has two isoforms produced by alternative splicing of the 3' terminal exon. The isoforms undergo different posttranscriptional regulation mechanisms via their respective 3' untranslated regions. The 19E isoform, having exon 19 as last exon, undergoes suppressive translational control and is specifically induced by IFN-gamma stimulation. The 20E isoform has exon 20 as last exon and might act as a housekeeping gene)
Names used: ERAP1

Yousaf, N.; Low, W.; Onipinla, A.; Mein, C.; Caulfield, M.; Munroe, P.; Chernajovsky, Y. Differences between disease-associated endoplasmic reticulum aminopeptidase 1 (ERAP1) isoforms in cellular expression, interactions with tumour necrosis factor receptor 1 (TNF-R1) and regulation by cytokines (2015), Clin. Exp. Immunol., 180, 289-304 .
Organisms: Homo sapiens
Protein: ERAP1 (Q9NZ08) (existence of at least four alternatively spliced variants of ERAP1 mRNA, designated as DELTAExon-11, DELTAExon-13, DELTAExon-14 and DELTAExon-15)
Function: physiological function (ERAP1 isoforms may exhibit differential biological properties and inflammatory mediators may play critical roles in modulating ERAP1 expression. Cellular expression of different ERAP1 isoforms varies, and expression of full-length allelic isoform P127-K528 and DELTAExon-11 spliced variant is significantly enhanced when cotransfected with tumor necrosis factor TNF-R1)

Stamogiannos, A.; Koumantou, D.; Papakyriakou, A.; Stratikos, E. Effects of polymorphic variation on the mechanism of Endoplasmic Reticulum Aminopeptidase 1 (2015), Mol. Immunol., 67, 426-435 .
Organisms: Homo sapiens
Protein: ERAP1 (Q9NZ08)
Substrates and products: L-leucine-7-amido-4-methylcoumarin + H2O -> L-leucine + 7-amino-4-methylcoumarin; LGGGGGGGGGGL + H2O -> L-leucine + GGGGGGGGGGL; LGGGGGGGGGL + H2O -> L-leucine + GGGGGGGGGL; LGGGL + H2O -> L-leucine + GGGL; trimming of the N-terminal leucine residue by ERAP1 is faster for larger peptides of more than 10 residues long
Variants: K528R (single nucelotide polymorphism, about 50% of wild-type activtiy with fluorogenic substrate L-leucine-7-amido-4-methylcoumarin. Mutation of position 528 does not appear to affect length selection, but rather affects enzyme activity in a uniform manner); K528R/Q730E (combination of single nucleotide polymorphisms, activity similar to wild-type. The effects of mutations K528R and Q730E are independent and additive); Q730E (single nucelotide polymorphism, about 2000% of wild-type activtiy with fluorogenic substrate L-leucine-7-amido-4-methylcoumarin. Mutation at position 730 leads to an increased preference for smaller peptides)
Crystal structure: molecular dynamics simulation of mutants K228R, Q730E, R528R/Q730E. The K528R polymorphism has strong effects on the conformational distribution of ERAP1